UDP-N-acetyl-alpha-D-glucosamine biosynthesis in Pseudomonas aeruginosa (strain UCBPP-PA14)

Class: Nucleotide-sugar biosynthesis

Sub-pathway: N-acetyl-alpha-D-glucosamine 1-phosphate from alpha-D-glucosamine 6-phosphate (route II)
Step 2 of 2: Bifunctional protein GlmU, gene glmU (PA14_73220), UniProt Q02DF6, EC 2.7.7.23, 2.3.1.157
  alpha-D-glucosamine 1-phosphate + acetyl-CoA = N-acetyl-alpha-D-glucosamine 1-phosphate + CoA + H(+) [RHEA:13725]
  N-acetyl-alpha-D-glucosamine 1-phosphate + UTP + H(+) = UDP-N-acetyl-alpha-D-glucosamine + diphosphate [RHEA:13509]
  Cofactors: Mg(2+)
  Location: Cytoplasm
  Evidence for the pathway: by sequence model

Sub-pathway: UDP-N-acetyl-alpha-D-glucosamine from N-acetyl-alpha-D-glucosamine 1-phosphate
Step 1 of 1: Bifunctional protein GlmU, gene glmU (PA14_73220), UniProt Q02DF6, EC 2.7.7.23, 2.3.1.157
  alpha-D-glucosamine 1-phosphate + acetyl-CoA = N-acetyl-alpha-D-glucosamine 1-phosphate + CoA + H(+) [RHEA:13725]
  N-acetyl-alpha-D-glucosamine 1-phosphate + UTP + H(+) = UDP-N-acetyl-alpha-D-glucosamine + diphosphate [RHEA:13509]
  Cofactors: Mg(2+)
  Location: Cytoplasm
  Evidence for the pathway: by sequence model
